Phosphorylase b kinase gamma catalytic chain, skeletal muscle isoform (gene PHKG1, UniProt Q16816, HMDBP01193, locus 7p11.2); also called Phosphorylase kinase subunit gamma-1

Organism: Homo sapiens
Type: enzyme
EC: 2.7.11.19, 2.7.11.1, 2.7.11.26
General function: Involved in phosphorylase kinase activity
Specific function: Phosphorylase b kinase catalyzes the phosphorylation of serine in certain substrates, including troponin I
Domains: Pkinase (PF00069)

Associated metabolites:
Adenosine triphosphate; ADP

Gene Ontology:
Component: phosphorylase kinase complex; protein complex; macromolecular complex
Function: calmodulin binding; protein kinase activity; protein serine/threonine kinase activity; calmodulin-dependent protein kinase activity; phosphorylase kinase activity; adenyl nucleotide binding; binding; catalytic activity; transferase activity; transferase activity, transferring phosphorus-containing groups; kinase activity; nucleoside binding; purine nucleoside binding; adenyl ribonucleotide binding; atp binding; protein binding
Process: metabolic process; phosphorus metabolic process; small molecule metabolic process; alcohol metabolic process; monosaccharide metabolic process; glucose metabolic process; phosphate metabolic process; protein amino acid phosphorylation; hexose metabolic process; cellular metabolic process; glycogen biosynthetic process; glycogen metabolic process; phosphorylation

References:
PMID 15489334, PMID 17344846, PMID 8530014